Reaction: GTP + MobA-M1 <-> Enzyme-ligand complex (SABIO-RK)

Also curated for: Escherichia coli EC 2.7.7.77 molybdenum cofactor guanylyltransferase (PMID 21081498).